marizomib
organism not stated, Comparative Toxicogenomics Database, MeSH C475865

Effects on cell and tissue processes:
- marizomib results in decreased proteasomal protein catabolic process (PMID 21634429)
